SynGO synapse annotation of Syt4
Organism: Mus musculus
Type: Gene Ontology causal activity model
Rationale: Dean et al subcellularly localizes synaptotagmin-4 to brain-derived neurotrophic factor (BDNF)-containing vesicles in hippocampal neurons. By in situ ELISA assay, the authors of the study show that syt-4 negatively regulates BDNF secretion (fig. 3).The authors show that BDNF vesicles undergo exocytosis in axons and dendrites and that syt-4 inhibits the process (Fig. 4 and 5). In addition, by comparison of WT and syt-4 KO animals, Dean et al show that postsynaptic release of BDNF modulate the rate of presynaptic synaptic vesicle exocytosis (retrograde trans-synaptic regulation) (Fig. 6 and 7). Furthermore, the loss of postsynaptic syt-4 increases quantal amplitude and syt-4 animals show enhanced LTP (fig. 8).. Experimental description: ONLINE METHODS Hippocampal cultures, cocultures, transfection and lentiviral infection. Syt-IV-/- mice were provided by H. Herschman (University of California, Los Angeles) 6/2/2018 Pim - Species of the overexpressed Synaptotagmin IV (synaptotagmin-4) is not stated in the paper.

Annotated activities:
1. activity of Syt4 [cell-based assay, confocal microscopy, enzyme-linked immunoabsorbent assay, field potential recording, knockout, over expression analysis, patch-clamp recording: PMID 19448629]
   part of: regulation of postsynaptic dense core vesicle exocytosis (occurs in glutamatergic synapse (part of hippocampal formation)) [PMID 19448629]

Gene products: Syt4